Reaction: N,N-Dimethyl-4-nitrosoaniline + 1-Phenylbutan-2-ol <-> 4-(Hydroxylamino)-N,N-dimethylaniline + 1-Phenylbutan-2-one (SABIO-RK)

Rhodococcus erythropolis: NDMA-dependent alcohol dehydrogenase (EC 1.1.99.36), P81747. Source: Nicotinoprotein (NADH-containing) alcohol dehydrogenase from Rhodococcus erythropolis DSM 1069: an efficient catalyst for coenzyme-independent oxidation of a broad spectrum of alcohols and the interconversion of alcohols and aldehydes (PMID 10784035).
  - N,N-Dimethyl-4-nitrosoaniline + 1-Phenylbutan-2-ol => 1-Phenylbutan-2-one + 4-(Hydroxylamino)-N,N-dimethylaniline; rate law Allosteric feedback inhibition; pH 7, 20 °C; Ki(1-Phenylbutan-2-ol) 0.0014 M, concentration(N,N-Dimethyl-4-nitrosoaniline) 2.8e-05 M, Vmax 2.5e-05 mol s^-1 g^-1, Km(1-Phenylbutan-2-ol) 0.00055 M, Vmax/Km(1-Phenylbutan-2-ol) 45 s^-1 g^-1, concentration(1-Phenylbutan-2-ol) 1e-06 to 0.2 M